Glucose
Gallus gallus, Comparative Toxicogenomics Database, MeSH D005947

Glucose results in decreased expression of protein:
- CCND1, PAX3 (PMID 26053125)

Glucose results in decreased expression of:
- SHH, WNT3A (PMID 24882757)

Glucose results in decreased activity of protein:
- CAT (PMID 26053125)

Glucose results in increased expression of protein:
- CDKN1A (PMID 26053125)

Interactions in context:
- Resveratrol inhibits the reaction [Glucose results in decreased activity of CAT protein] (PMID 26053125)
- Resveratrol inhibits the reaction [Glucose results in decreased expression of CCND1 protein] (PMID 26053125)
- Resveratrol inhibits the reaction [Glucose results in increased expression of CDKN1A protein] (PMID 26053125)
- Resveratrol inhibits the reaction [Glucose results in decreased expression of PAX3 protein] (PMID 26053125)
- TIPARP protein results in increased secretion of Glucose (PMID 20876576)

Effects on cell and tissue processes:
- Glucose affects blood vessel development, in Yolk Sac (PMID 26053125)
- Resveratrol inhibits the reaction [Glucose affects blood vessel development], in Yolk Sac (PMID 26053125)
- Glucose affects embryo development, in Somites (PMID 24882757)
- Glucose affects embryo development, in Limb Buds, Cartilage (PMID 24882757)
- [Methoxychlor affects glucose metabolic process] which results in decreased abundance of Glucose, in Serum (PMID 40020905)
- [Streptozocin affects glucose metabolic process] which results in increased abundance of Glucose, in Embryo, Nonmammalian (PMID 38037266)
- Glucose results in decreased glutathione peroxidase activity, in Embryonic Structures (PMID 26053125)
- Resveratrol inhibits the reaction [Glucose results in decreased glutathione peroxidase activity], in Embryonic Structures (PMID 26053125)
- Glucose results in decreased limb bud formation, in Embryonic Structures (PMID 24882757)
- Glucose results in increased lipid catabolic process, in Embryonic Structures (PMID 26053125)
- Resveratrol inhibits the reaction [Glucose results in increased lipid catabolic process], in Embryonic Structures (PMID 26053125)
- Glucose results in increased reactive oxygen species biosynthetic process, in Embryonic Structures (PMID 26053125)
- Resveratrol inhibits the reaction [Glucose results in increased reactive oxygen species biosynthetic process], in Embryonic Structures (PMID 26053125)
- Glucose results in decreased somite development, in Embryonic Structures (PMID 24882757)
- Glucose results in decreased superoxide dismutase activity, in Embryonic Structures (PMID 26053125)
- Resveratrol inhibits the reaction [Glucose results in decreased superoxide dismutase activity], in Embryonic Structures (PMID 26053125)
